Pathway figure: Looking beyond structure: membrane phospholipids of skeletal muscle mitochondria
Paper: Looking beyond structure: membrane phospholipids of skeletal muscle mitochondria. Timothy D. Heden, et al. Trends Endocrinol Metab. ;27(8):553-562. PMC4958499, F1
Text mining of the figure suggests these Homo sapiens genes: PC, PEMT, TAFAZZIN, PSD
Text mining of the figure suggests these Mus musculus genes: pc, Pemt, Ps, Tafazzin, Psd

Caption: A. PC and PE syntheses by the Kennedy pathway. Choline or ethanolamine undergoes sequential reactions with ATP, CTP, and DAG to produce PC or PE. The first two reactions are mediated by cytosolic enzymes, while the final steps involving DAG are mediated by enzymes that are embedded in the ERM.B. Phospho-headgroup modifications of PC, PE, and PS mediated by PEMT, PSS1, and PSS2. PEMT is located at ERM/MAM, whereas PSS1/PSS2 are located at MAM.C. Mitochondrial synthesis of PE by PSD at IMM.D. Mitochondrial CL synthesis by CLS, tafazzin, PL-A2, and MLCLAT-1. Nascent CL molecules produced by CLS are subsequently de/re-acylated to form mature and functional CL.E. Small quantity of CL can be synthesized on the ERM by ALCAT-1.F. PI synthesis by CDS and PI synthase on the ERM. Molecules synthesized in ERM, OMM and IMM can be transported at MAM or intra-mitochondrial contact site.Abbreviations: ALCAT-1 (acyl-CoA: lysocardiolipin acyltransferase-1), c (cytochrome c oxidase), CDS (CDP-DAG synthase), CK (choline kinase), CL (cardiolipin), CLS (cardiolipin synthase), CPT (CDP-choline phosphotransferase), CT (CTP:phosphocholine cytidylyltransferase), DAG (diacylglycerol), Eth (ethanolamine), EK (ethanolamine kinase), ERM (endoplasmic reticulum membrane), EPT (CDP-ethanolamine phosphotransferase), ET (CTP:phosphoethanolamine cytidylyltransferase), ETS (electron transport system), IMM (inner mitochondrial membrane), MAM (mitochondrial associated membrane), M-I (myo-inositol), MLCLAT-1 (monolysocardiolipin acyltransferase-1), OMM (outer mitochondrial membrane), PA (phosphatidic acid), PC (phosphatidylcholine), PE (phosphatidylethanolamine), PEMT (phosphatidylethanolamine N-methyltransferase), PG (phosphatidylglycerol), PI (phosphatidylinositol), PL-A2 (phospholipase-A2), PS (phosphatidylserine), PSD (phosphatidylserine decarboxylase), PSS1/2 (phosphatidylserine synthase 1/2), Q (co-enzyme Q10).
